KIR3DL1: innate immunity interactions
Curated in InnateDB. Organism: Homo sapiens.

Complex of 3 interactors (physical association; KIR3DL1 dna). anti bait coimmunoprecipitation, natural killer cell, lymphoma cell line, PMID 15187115
Complex of 3 interactors (physical association; KIR3DL1 dna). electrophoretic mobility supershift assay, natural killer cell, acute lymphoblastic leukemia cell line, PMID 16818466
Complex of 3 interactors (physical association; KIR3DL1 dna). unspecified method, PMID 16818466; electrophoretic mobility supershift assay, natural killer cell, acute lymphoblastic leukemia cell line, PMID 16818466
KIR3DL1 interacts with HLA-G (physical association). anti tag coimmunoprecipitation, natural killer cell, peripheral blood, PMID 21115737
RUNX2 interacts with KIR3DL1 (physical association; KIR3DL1 dna). electrophoretic mobility supershift assay, natural killer cell, acute lymphoblastic leukemia cell line, PMID 22467658
RUNX3 interacts with KIR3DL1 (physical association; KIR3DL1 dna). electrophoretic mobility supershift assay, natural killer cell, acute lymphoblastic leukemia cell line, PMID 22467658